Protein lipoylation via endogenous pathway in Acinetobacter baylyi (strain ATCC 33305 / BD413 / ADP1)

Class: Protein modification

Sub-pathway: protein N(6)-(lipoyl)lysine from octanoyl-[acyl-carrier-protein]
Step 1 of 2: Octanoyltransferase, gene lipB (ACIAD2927), UniProt Q6F8H3, EC 2.3.1.181
  octanoyl-[ACP] + L-lysyl-[protein] = N(6)-octanoyl-L-lysyl-[protein] + holo-[ACP] + H(+) [RHEA:17665]
  Location: Cytoplasm
  Evidence for the pathway: by sequence model
